EAF1: pathway-derived functional interactions
Reactome functional interaction network. Organism: Homo sapiens.

- EAF1 is acted on by [catalysis, same complex, shared input] CCNK, CCNT1, CCNT2, CDK9.
- EAF1 is functionally linked, without direction, to [same complex, shared input] AFF4, CCNH, CDC73, CDK7, CTDP1, CTR9, EAF2, ELL, ELOA, ELOA2, ELOB, ELOC, ERCC2, ERCC3, GTF2F1, GTF2F2, GTF2H1, GTF2H2, GTF2H3, GTF2H4, GTF2H5, IWS1, LEO1, MLLT1, MLLT3, MNAT1, NELFA, NELFB, NELFCD, NELFE, PAF1, POLR2A, POLR2B, POLR2C, POLR2D, POLR2E, POLR2F, POLR2G, POLR2H, POLR2I, POLR2J, POLR2K, POLR2L, RTF1, SKIC8, SSRP1, SUPT16H, SUPT4H1, SUPT5H, SUPT6H, TCEA1.
- EAF1 is functionally linked, without direction, to [shared input] NCBP1, NCBP2.